SCRIB-VANGL2 complex

Organism: Homo sapiens

Subunits:
Protein scribble homolog (SCRIB, UniProt Q14160). Scaffold protein involved in different aspects of polarized cells differentiation regulating epithelial and neuronal morphogenesis. Most probably functions in the establishment of apico-basal cell polarity. May function in cell proliferation regulating progression from G1 to S phase and as a positive regulator of apoptosis for instance during acinar morphogenesis of the mammary epithelium. May also function in cell migration and adhesion and hence regulate cell invasion through MAPK signaling. May play a role in exocytosis and in the targeting synaptic vesicles to synapses. Functions as an activator of Rac GTPase activity.
Vang-like protein 2 (VANGL2, UniProt Q9ULK5). Involved in the control of early morphogenesis and patterning of both axial midline structures and the development of neural plate. Plays a role in the regulation of planar cell polarity, particularly in the orientation of stereociliary bundles in the cochlea. Required for polarization and movement of myocardializing cells in the outflow tract and seems to act via RHOA signaling to regulate this process. Required for cell surface localization of FZD3 and FZD6 in the inner ear (By similarity).